Relations of Homo sapiens SLC36A2 in Comparative Toxicogenomics Database, through Pathway Commons

SLC36A2 is affected by Aflatoxin B2 alpha [PMID 30157460]; aflatoxin B1 [PMID 30157460]; benzo[a]pyrene [PMID 27901495, 30157460]; benzo[e]pyrene [PMID 30157460]; cisplatin [PMID 27392435]; iron dichloride [PMID 35984750]; methapyrilene [PMID 30157460].